Caption: Sesamin metabolic pathway and proposed reaction mechanism. (A) Proposed sesamin metabolic pathway in strain no. 22. (B) DNA sequence of region encoding SesA and its flanking region. The thfl gene exhibits 60% amino acid sequence identity with that of Mycobacterium bovis (UniProtKB accession code P0A5T7), and the thf2 gene exhibits 69% amino acid sequence identity with that of Clavibacter michiganensis (UniProtKB accession code B0RD2). (C) Proposed reaction mechanism for SesA. In C, “B” represents a base.
Paper: Discovery of a sesamin-metabolizing microorganism and a new enzyme. Takuto Kumano, et al. Proc Natl Acad Sci U S A. 2016 Aug 9;113(32):9087-9092. PMC4987775, F4
Pathway figure: Sesamin metabolic pathway and proposed reaction mechanism
